A drug

## Properties
* Component: Chloramphenicol, Fradiomycin sulfate, Prednisolone

## Efficacy
* Antibacterial, Anti-inflammatory

The drug described above: Chloramphenicol, fradiomycin sulfate and prednisolone
KEGG drug D04753
Also called: Chlomy-P (TN)

## Classification
* Anatomical Therapeutic Chemical (ATC) classification > D DERMATOLOGICALS > D07 CORTICOSTEROIDS, DERMATOLOGICAL PREPARATIONS > D07C CORTICOSTEROIDS, COMBINATIONS WITH ANTIBIOTICS > D07CA Corticosteroids, weak, combinations with antibiotics > D07CA03 Prednisolone and antibiotics
* Therapeutic category of drugs in Japan > 2  Agents affecting individual organs > 26  Epidermides > 263  Suppurative dermatosis agents > 2639  Others
* Antimicrobials > Antibacterials > Protein biosynthesis inhibitor > Aminoglycoside

## Comment
* Therapeutic category: 2639
* ATC code: D07CA03
* Product: D04753<JP>

## Cross-references
* PubChem: 17398155
